Man8GlcNAc2-protein-A123B23 (cpd36720) in ModelSEED biochemistry

formula C68H113N4O52R2, charge 1; SMILES *[NH2+][C@@H](CC(=O)N[C@@H]1O[C@H](CO)[C@@H](O[C@@H]2O[C@H](CO)[C@@H](O[C@@H]3O[C@H](CO[C@H]4O[C@H](CO[C@H]5O[C@H](CO)[C@@H](O)[C@H](O)[C@@H]5O)[C@@H](O)[C@H](O[C@H]5O[C@H](CO)[C@@H](O)[C@H](O)[C@@H]5O[C@H]5O[C@H](CO)[C@@H](O)[C@H](O)[C@@H]5O)[C@@H]4O)[C@@H](O)[C@H](O[C@H]4O[C@H](CO)[C@@H](O)[C@H](O)[C@@H]4O[C@H]4O[C@H](CO)[C@@H](O)[C@H](O)[C@@H]4O[C@H]4O[C@H](CO)[C@@H](O)[C@H](O)[C@@H]4O)[C@@H]3O)[C@H](O)[C@H]2NC(C)=O)[C@H](O)[C@H]1NC(C)=O)C(*)=O

Synonyms: Man8(GlcNAc)2-[protein] (isomer 8A1,2,3B2,3); a [(mannosyl)8(N-acetylglucosaminyl)2]-L-asparaginyl-[protein] (isomer 8A1,2,3B2,3); an alpha-D-Man-(1->2)-alpha-D-Man-(1->2)-alpha-D-Man-(1->3)-[alpha-D-Man-(1->2)-alpha-D-Man-(1->3)-[alpha-D-Man-(1->6)]-alpha-D-Man-(1->6)]-beta-D-Man-(1->4)-beta-D-GlcNAc-(1->4)-beta-D-GlcNAc-N-Asn-[protein]

MetaCyc Man8GlcNAc2-protein-A123B23

Formed in:
- H2O + Man9GlcNAc2-proteins <=> beta-D-Mannose + Man8GlcNAc2-protein-A123B23 (rxn41618)
Consumed in:
- H2O + Man8GlcNAc2-protein-A123B23 <=> beta-D-Mannose + Man7GlcNAc2-protein-A123B2 (rxn44052)